Organism: Homo sapiens

Regulation collected from pathway and interaction resources:
Binding partners, no direction known: EDAR [HINT, HPRD, KEGG; PMID 11882293, 20222921]; TRAF2 [HINT, InnateDB; PMID 11882293]; TRAF6 [HINT, KEGG; PMID 22924441]

Intercellular roles and location: intracellular

Target: EDARADD
Identifier: Q8WWZ3
Protein name: Ectodysplasin-A receptor-associated adapter protein